Organism: Rhizobium johnstonii (strain DSM 114642 / LMG 32736 / 3841) (Rhizobium leguminosarum bv. viciae)

Sub-pathway: alpha-ribazole from 5,6-dimethylbenzimidazole
Step 1 of 2: Nicotinate-nucleotide--dimethylbenzimidazole phosphoribosyltransferase, gene cobT (RL2781), UniProt Q1MFK4, EC 2.4.2.21
  5,6-dimethylbenzimidazole + nicotinate beta-D-ribonucleotide = alpha-ribazole 5'-phosphate + nicotinate + H(+) [RHEA:11196]
  Function: Catalyzes the synthesis of alpha-ribazole-5'-phosphate from nicotinate mononucleotide (NAMN) and 5,6-dimethylbenzimidazole (DMB).
  Evidence for the pathway: by sequence model

Pathway: alpha-ribazole biosynthesis (nucleoside biosynthesis) in Rhizobium johnstonii (strain DSM 114642 / LMG 32736 / 3841) (Rhizobium leguminosarum bv. viciae).
